One subsystem of iEC55989_1330, a genome-scale metabolic model of Escherichia coli 55989: 2 reactions and 1 gene.

reaction | equation | compartment | EC | gene rule | PMID
Iron transporter | Iron [extracellular space] <-> Iron [periplasm] | several | - | irp or irp | -
Iron transporter | Iron [periplasm] <-> Iron [cytosol] | several | - | irp or irp | -

Subsystem: iron metabolism